Farnesyl-diphosphate synthase (Geranylgeranyl pyrophosphate synthase 6, mitochondrial, GGPP6, UniProt O22043)

Organism: Arabidopsis thaliana
EC: 2.5.1.-, 2.5.1.1, 2.5.1.29, 2.5.1.10

Reactions catalysed
Geranyl-PP + Isopentenyl pyrophosphate => Pyrophosphate + Farnesyl pyrophosphate

Function
Catalyzes the trans-addition of the three molecules of IPP onto DMAPP to form geranylgeranyl pyrophosphate.